# Adrenomedullin 2-CALCRL-RAMP3 complex

Organism: Homo sapiens
Source: CORUM
Cell line: in vitro
Purification: fluorescence polarization spectroscopy
Reference: PMID 30139742

The cardioprotective vasodilator peptide adrenomedullin 2/intermedin (AM2/IMD) and the related adrenomedullin (AM) and calcitonin gene-related peptide (CGRP) signal through three heterodimeric receptors comprising the calcitonin receptor-like class B G protein-coupled receptor (CLR) and a variable receptor activity-modifying protein (RAMP1, -2, or -3) that determines ligand selectivity. AM2/IMD binds the three purified RAMP-CLR extracellular domain (ECD) complexes with a selectivity profile that is distinct from those of CGRP and AM. AM2/IMD bound all three ECD complexes but preferred the CGRP and AM2 receptor complexes (PMID: 30139742). ADM2 is post-translationally cleaved into two chains, adrenomedullin 2 and intermedin-short, the ADM2-derived peptide in this complex is adrenomedullin 2.

Subunits (3):
- RAMP3 (receptor activity modifying protein 3): Receptor activity-modifying protein 3
- ADM2 (adrenomedullin 2): Protein ADM2
- CALCRL (calcitonin receptor like receptor): Calcitonin gene-related peptide type 1 receptor

Synonyms: AM2-CLR-RAMP3 complex
Functions: G protein-coupled receptor signaling pathway; vasodilation; adrenomedullin receptor signaling pathway
Disease: AM2/IMD is widely expressed, and its actions include hypothalamic-pituitary-adrenal axis activation; protective effects in hypertension, heart attack, heart failure, and ischemia reperfusion injury; and promotion of adipocyte browning and reduction of insulin resistance and obesity(PMID: 30139742).
